Selenocysteinyl-tRNA(Sec) biosynthesis in Burkholderia pseudomallei (strain 668)

Class: Aminoacyl-tRNA biosynthesis

Sub-pathway: L-seryl-tRNA(Sec) from L-serine and tRNA(Sec)
Step 1 of 1: Serine--tRNA ligase, gene serS (BURPS668_2986), UniProt A3NCC8, EC 6.1.1.11
  tRNA(Ser) + L-serine + ATP = L-seryl-tRNA(Ser) + AMP + diphosphate + H(+) [RHEA:12292]
  tRNA(Sec) + L-serine + ATP = L-seryl-tRNA(Sec) + AMP + diphosphate + H(+) [RHEA:42580]
  Location: Cytoplasm
  Evidence for the pathway: by sequence model
